Ortholog: conjugal transfer mating pair stabilization protein TraN
KEGG ortholog K12058
Symbol: traN

## Functional classification
  KEGG Orthology (KO) > Brite Hierarchies > Protein families: signaling and cellular processes > Secretion system
  Secretion system > Type IV secretion system > Conjugal transfer pilus assembly protein

## Cross-references
  TC: 3.A.7.11.1

## References
  Hamilton HL et al. Neisseria gonorrhoeae secretes chromosomal DNA via a novel type IV secretion system. Mol Microbiol 55:1704-21 (2005) doi:10.1111/j.1365-2958.2005.04521.x
